Chlorambucil
Mus musculus, Comparative Toxicogenomics Database, MeSH D002699

Chlorambucil results in increased mutagenesis of gene:
- Bmp5, Ednrb, Myo5a, Tyrp1 (PMID 10517996)

Chlorambucil results in decreased expression of protein:
- Aurkb, Birc5 (PMID 22025197)

Chlorambucil results in increased expression of protein:
- Aurka (PMID 22025197)

Interactions in context:
- Buthionine Sulfoximine affects the reaction [[NFE2L2 affects the susceptibility to sulforaphane] which affects the susceptibility to Chlorambucil] (PMID 19303893)
- Buthionine Sulfoximine inhibits the reaction [NFE2L2 protein promotes the reaction [sulforaphane results in decreased susceptibility to Chlorambucil]] (PMID 20932822)
- [NFE2L2 affects the susceptibility to sulforaphane] which affects the susceptibility to Chlorambucil (PMID 19303893)
- NFE2L2 protein promotes the reaction [sulforaphane results in decreased susceptibility to Chlorambucil] (PMID 20932822)

Effects on cell and tissue processes:
- Chlorambucil results in increased positive regulation of apoptotic process, in Myoblasts, Cell Line (PMID 22025197)
